# G-protein signaling modulator 2
KEGG ortholog K15837
Symbol: GPSM2

[Diseases]
* Deafness, autosomal recessive (H00605)

[Functional classification]
* KEGG Orthology (KO) > Brite Hierarchies > Protein families: genetic information processing > Chromosome and associated proteins
* KEGG Orthology (KO) > Brite Hierarchies > Protein families: signaling and cellular processes > Cilium and associated proteins
* Chromosome and associated proteins > Eukaryotic type > Centrosome formation proteins > Spindle formation proteins
* Cilium and associated proteins > Other cilia and associated proteins > Stereociliary proteins

[Genes in model organisms]
* Homo sapiens (human): GPSM2
* Mus musculus (house mouse): Gpsm2
* Drosophila melanogaster (fruit fly): pins
* Caenorhabditis elegans (nematode): ags-3
* Rattus norvegicus (rat): Gpsm2
* Danio rerio (zebrafish): gpsm2, gpsm2l

[Cross-references]
* GO: 0005096

[References]
* Mochizuki N et al. Identification and cDNA cloning of a novel human mosaic protein, LGN, based on interaction with G alpha i2. Gene 181:39-43 (1996) PMID:8973305
* McCudden CR et al. G alpha selectivity and inhibitor function of the multiple GoLoco motif protein GPSM2/LGN. Biochim Biophys Acta 1745:254-64 (2005) doi:10.1016/j.bbamcr.2005.05.002
